Organism: Homo sapiens
Source: HGNC, mainclass

Members (5):
1. CALU, RCN1, RCN2, RCN3, SDF4

Category: CREC family